Pathway figure: Non-exhaustive scheme of lipid exchanges between tumor cells and tumor microenvironment (TME) cells and lipid reprogramming of stromal cells, that activate their pro-tumoral features
Paper: Lipids in cancer: a global view of the contribution of lipid pathways to metastatic formation and treatment resistance. Sophie Vasseur, et al. Oncogenesis. 2022 Dec;11(1):46. PMC9363460, F3
Candidate Homo sapiens genes, from OCR of the figure and alias matching: TAM, ABCA1, ABCG1, LPA, HBEGF, APOE, LDLR, CD36
Candidate Mus musculus genes, from OCR of the figure and alias matching: Caf, Abca1, Abcg1, Hbegf, Apoe, Ldlr, Tag, Cd36

Caption: Cancer-associated fibroblasts (CAFs) take up free fatty acid (FFAs), produce various lipids and together with cancer-associated adipocytes (CAAs) produce extracellular vesicles (EVs) that reach tumor cells to supply them with metabolic intermediates and enzymatic arsenal to activate metabolic pathways, such as fatty acid oxidation (FAO). CAAs are the seat of activated lipolysis, and the resulting FFAs once released in the TME can be taken up by tumoral cells. In tumor-associated macrophages (TAMs), the decreased in lipid rafts domains, resulting from increased cholesterol efflux, participate to TAMs activation. In these cells, prostaglandin E2 (PGE2) synthesis is also activated and contribute to the generation of an immunosuppressive tumor microenvironment. This latter is also promoted by myeloid-derived-suppressor cells (MDSCs), through the activation of FFA uptake and degradation and of the PGE2-PGE2 receptor 2 subtype (EP2) signaling pathway. Tumor cells are the recipients of various lipid species released in the TME by TME cells and are the mediators of an immunosuppressive TME via their release of lipids and cytokines. TAG triacylglycerides, TCA tricarboxylic acid, LPA lysophosphatidic acid, LPC lysophosphatidylcholine, ATX autotaxin, ETC electron transport chain, FA-CoA fatty acyl-Coenzyme A, LD lipid droplets, Gln glutamine, Glc glucose, SL sphingolipids, AA amino acids, lysoPL lysophospholipids, G-CSF granulocyte-colony stimulating factor, GM-CSF granulocyte macrophage colony stimulating factor, NO nitrogen oxide, 5-HETE 5-dydroxyeicosatetraenoic acid, LTB4 leukotriene B4, HB-EGF Heparin-binding EGF-like growth factor, TNFα tumor necrosis factor α, LDLR low-density lipoprotein receptor, PD-L1 programmed cell death-ligand 1, ABCA1 ATP Binding Cassette Subfamily A Member 1, ABCG1 ATP Binding Cassette Subfamily G Member 1. Indirect reaction is illustrated by dotted arrow and direct reaction by solid arrow.
